dihydroorotate dehydrogenase (NADP+)
EC 1.3.1.15
Class: Oxidoreductases > Acting on the CH-CH group of donors > With NAD+ or NADP+ as acceptor
Systematic name: (S)-dihydroorotate:NADP+ oxidoreductase
Also called: orotate reductase; dihydro-orotic dehydrogenase; L-5,6-dihydro-orotate:NAD+ oxidoreductase; orotate reductase (NADPH)

[Reaction]
* (S)-dihydroorotate + NADP+ = orotate + NADPH + H+

[Reactions in KEGG]
* (S)-Dihydroorotate + NADP+ <=> Orotate + NADPH + H+ (R01866)

[Substrates]
* (S)-dihydroorotate; NADP+

[Products]
* orotate; NADPH; H+

[Comment]
* Binds FMN and FAD [2]. Other class 1 dihydroorotate dehydrogenases use either fumarate (EC 1.3.98.1) or NAD+ (EC 1.3.1.14) as electron acceptor. The membrane bound class 2 dihydroorotate dehydrogenase (EC 1.3.5.2) uses quinone as electron acceptor .

[History]
* EC 1.3.1.15 created 1972, modified 2011

[References]
* Taylor WH et al. Two functionally different dihydroorotic dehydrogenases in bacteria. J Bacteriol 91:2251-6 (1966) PMID:4380263
* UDAKA S and VENNESLAND B. Properties of triphosphopyridine nucleotide-linked dihydroorotic dehydrogenase. J Biol Chem 237:2018-24 (1962) PMID:13923427
